PDHX (pyruvate dehydrogenase complex, component X)
Signalling relations curated in SPIKE. Organism: Homo sapiens.

- Interacts with: DLD (Y2H) [PMID 17145710]; EWSR1 (IP) [PMID 16189514, 16713569]; DLAT (IP) [PMID 16189514]; PDK2 (IP) [PMID 16189514]; PDHB (IP) [PMID 16189514]